Enzyme: RPS6KA4
Species: Rattus norvegicus
Database: iPTMnet
Note: the organism is that of the substrates

Substrates (phosphorylation sites) (1):
- Creb1 (cAMP responsive element binding protein 1): S119 (UniProt); PMID 1646483
